# Farnesyl pyrophosphate synthase (gene FDPS, UniProt P14324, HMDBP00932, locus 1q22); also called Dimethylallyltranstransferase, FPP synthase, FPS, Farnesyl diphosphate synthase, Geranyltranstransferase, (2E,6E)-farnesyl diphosphate synthase

Organism: Homo sapiens
Type: enzyme
EC: 2.5.1.10, 2.5.1.1
Location: Cytoplasm
General function: Involved in isoprenoid biosynthetic process
Specific function: Key enzyme in isoprenoid biosynthesis which catalyzes the formation of farnesyl diphosphate (FPP), a precursor for several classes of essential metabolites including sterols, dolichols, carotenoids, and ubiquinones. FPP also serves as substrate for protein farnesylation and geranylgeranylation. Catalyzes the sequential condensation of isopentenyl pyrophosphate with the allylic pyrophosphates, dimethylallyl pyrophosphate, and then with the resultant geranylpyrophosphate to the ultimate product farnesyl pyrophosphate.
Domains: polyprenyl_synt (PF00348)

## Reactions
reaction R01658 (experimental data)
reaction R02003 (experimental data)

## Pathways
Alendronate Action Pathway (SMP00095); Atorvastatin Action Pathway (SMP00131); Cerivastatin Action Pathway (SMP00111); CHILD Syndrome (SMP00387); Cholesteryl ester storage disease (SMP00508); Chondrodysplasia Punctata II, X Linked Dominant (CDPX2) (SMP00388); Desmosterolosis (SMP00386); farnesyl diphosphate biosynthesis; Fluvastatin Action Pathway (SMP00119); geranyl diphosphate biosynthesis; Human T-cell leukemia virus 1 infection (map05166); Hyper-IgD syndrome (SMP00509); Hypercholesterolemia (SMP00209); Ibandronate Action Pathway (SMP00079); Influenza A (map05164); Lovastatin Action Pathway (SMP00099); Lysosomal Acid Lipase Deficiency (Wolman Disease) (SMP00319); Mevalonic aciduria (SMP00510); Pamidronate Action Pathway (SMP00117); Pravastatin Action Pathway (SMP00089); Risedronate Action Pathway (SMP00112); Rosuvastatin Action Pathway (SMP00092); Simvastatin Action Pathway (SMP00082); Smith-Lemli-Opitz Syndrome (SLOS) (SMP00389); Steroid Biosynthesis (SMP00023); Terpenoid backbone biosynthesis (map00900); Wolman disease (SMP00511); Zoledronate Action Pathway (SMP00107)

## Associated metabolites
Pyrophosphate; Farnesyl pyrophosphate; Dimethylallylpyrophosphate; Geranyl-PP (PMID 10592235); Isopentenyl pyrophosphate; Phosphate; Pamidronate (PMID 11752352, 10620343, 11160603, 15713990, 12177810, 15487700); Zoledronate (PMID 11160603, 17477829, 17535895, 11752352); Ibandronate (PMID 11752352, 16932286, 11160603, 16892359); Risedronate (PMID 10620343, 11752352, 16006204, 11160603, 16835450, 18056045); Ubiquinones

## Gene Ontology
Biological process: virus-host interaction; cholesterol biosynthetic process; farnesyl diphosphate biosynthetic process; geranyl diphosphate biosynthetic process
Cellular component: cytosol; mitochondrion; nucleus
Molecular function: metal ion binding; dimethylallyltranstransferase activity; geranyltranstransferase activity
Process: metabolic process; primary metabolic process; lipid metabolic process; cellular lipid metabolic process; isoprenoid metabolic process; isoprenoid biosynthetic process

## References
PMID 14702039, PMID 15489334, PMID 16710414, PMID 19608861, PMID 7584026, PMID 1968462, PMID 2690933, PMID 11773414, PMID 18005724, PMID 15827605, PMID 16892359, PMID 16684881, PMID 19309137